2-hydroxycaproate
Mus musculus, Comparative Toxicogenomics Database, MeSH C000655244

Effects on cell and tissue processes:
- [Cadmium affects metabolic process] which results in increased abundance of 2-hydroxycaproate, in Brain (PMID 34381081)
